Olfr453 (MGI:MGI:3030287)
GO-CAM causal activity model. Organism: Mus musculus.

Annotated activities:
- Or2f1 acts causally upstream of or within G protein-coupled receptor signaling pathway [sequence orthology: PMID 14611657]
- Or2f1 acts causally upstream of or within sensory perception of smell [sequence orthology: PMID 14611657]
- Or2f1 has olfactory receptor activity [sequence orthology: PMID 14611657]
Other statements:
- Or2f1 (located in membrane) [sequence orthology: PMID 14611657]